Type: peptide

Targets:
NPFF1 receptor [NPFFR1] (agonist, full agonist; pKi 9.4; human; PMID 12242085, 12421602)
NPFF2 receptor [NPFFR2] (agonist, full agonist; pKi 8.0; human; PMID 12242085, 12421602)

Ligand: Y-RFRP-3